Checkpoint inhibition‐induced adverse events
Mechanisms of checkpoint inhibition‐induced adverse events. P. Urwyler, et al. Clin Exp Immunol. 2020 May;200(2):141-154. PMC7160658, F3

The programmed cell death 1/programmed cell death ligand 1 (PD‐1/PD‐L1) pathway is utilized by tumours as immunosurveillance evasion strategy and is a target of immune checkpoint inhibitors. The PD‐1/PD‐L1 pathway supresses T cells in peripheral tissues and is involved at a later stage in the immune response than cytotoxic T lymphocyte antigen 4 (CTLA‐4). For initial T cell activation, two signals are required. Signal 1 is delivered in the form of T cell receptor–major histocompatibility complex (TCR–MHC) binding, while signal 2 is achieved through the engagement of co‐stimulatory molecules by CD28. After a T cell has been activated, the engagement of PD‐1 on the T cell with PD‐L1 on a tumour cell leads to T cell suppression, allowing tumours to avoid elimination by T cells. This pathway has become a target of novel anti‐cancer therapies known as checkpoint inhibitors. Nivolumab, pembrolizumab and cemiplimab are the three current PD‐1‐targeting monoclonal antibodies, while atezolizumab and avelumab are the two current PD‐L1‐targeting antibodies.
